Damage, Lipid bilayer leads to Occurrence, Cytoplasmic vacuolization (hepatocyte)
Key event relationship 839, AOP-Wiki
Upstream event: Damage, Lipid bilayer
Downstream event: Occurrence, Cytoplasmic vacuolization (hepatocyte)

Part of:
- Phospholipase A2 (LPLA2) inhibitors leading to hepatotoxicity (AOP 130)